NAD(+) biosynthesis in Neurospora crassa (strain ATCC 24698 / 74-OR23-1A / CBS 708.71 / DSM 1257 / FGSC 987)

Class: Cofactor biosynthesis

Sub-pathway: quinolinate from L-kynurenine
Step 1 of 3: Kynurenine 3-monooxygenase, gene nic-3, UniProt Q7S3C9, EC 1.14.13.9
  L-kynurenine + NADPH + O2 + H(+) = 3-hydroxy-L-kynurenine + NADP(+) + H2O [RHEA:20545]
  Cofactors: FAD
  Location: Mitochondrion outer membrane
  Function: Catalyzes the hydroxylation of L-kynurenine (L-Kyn) to form 3-hydroxy-L-kynurenine (L-3OHKyn). Required for synthesis of quinolinic acid.
  Evidence for the pathway: by sequence model
Step 2 of 3: Kynureninase 1, gene kyn-1, UniProt Q7S332, EC 3.7.1.3
  L-kynurenine + H2O = anthranilate + L-alanine + H(+) [RHEA:16813]
  3-hydroxy-L-kynurenine + H2O = 3-hydroxyanthranilate + L-alanine + H(+) [RHEA:25143]
  Cofactors: pyridoxal 5'-phosphate
  Location: Cytoplasm
  Function: Catalyzes the cleavage of L-kynurenine (L-Kyn) and L-3-hydroxykynurenine (L-3OHKyn) into anthranilic acid (AA) and 3-hydroxyanthranilic acid (3-OHAA), respectively.
  Evidence for the pathway: by sequence model
Step 2 of 3: Kynureninase 2, gene kyn-2, UniProt Q7RXY2, EC 3.7.1.3
  L-kynurenine + H2O = anthranilate + L-alanine + H(+) [RHEA:16813]
  3-hydroxy-L-kynurenine + H2O = 3-hydroxyanthranilate + L-alanine + H(+) [RHEA:25143]
  Cofactors: pyridoxal 5'-phosphate
  Location: Cytoplasm
  Function: Catalyzes the cleavage of L-kynurenine (L-Kyn) and L-3-hydroxykynurenine (L-3OHKyn) into anthranilic acid (AA) and 3-hydroxyanthranilic acid (3-OHAA), respectively.
  Evidence for the pathway: by sequence model
Step 3 of 3: 3-hydroxyanthranilate 3,4-dioxygenase, gene bna1, UniProt Q7SDX3, EC 1.13.11.6
  3-hydroxyanthranilate + O2 = (2Z,4Z)-2-amino-3-carboxymuconate 6-semialdehyde [RHEA:17953]
  Cofactors: Fe(2+)
  Location: Cytoplasm
  Evidence for the pathway: by sequence model
